Enzyme: strombine dehydrogenase
EC 1.5.1.22
Class: Oxidoreductases > Acting on the CH-NH group of donors > With NAD+ or NADP+ as acceptor
Systematic name: N-(carboxymethyl)-D-alanine:NAD+ oxidoreductase (glycine-forming)
Also called: strombine[N-(carboxymethyl)-D-alanine]dehydrogenase; N-(carboxymethyl)-D-alanine: NAD+ oxidoreductase

## Reaction
N-(carboxymethyl)-D-alanine + NAD+ + H2O = glycine + pyruvate + NADH + H+

## Reactions in KEGG
N-(Carboxymethyl)-D-alanine + NAD+ + H2O <=> Glycine + Pyruvate + NADH + H+ (R00368)

## Substrates
N-(carboxymethyl)-D-alanine; NAD+; H2O

## Products
glycine; pyruvate; NADH; H+

## Comment
Also catalyses the reaction of EC 1.5.1.17 alanopine dehydrogenase, but more slowly. Does not act on L-strombine.

## History
EC 1.5.1.22 created 1986

## References
Dando PR. Strombine [N-(carboxymethyl)-D-alanine] dehydrogenase and alanopine [meso-N-(1-carboxyethyl)-alanine dehydrogenase from the mussel Mytilus edulis L. Biochem Soc Trans 9:297-298 (1981)
